EC 2.3.2.15: glutathione gamma-glutamylcysteinyltransferase (BRENDA) (part 4 of 4)
Reaction: glutathione + [Glu(-Cys)]n-Gly = Gly + [Glu(-Cys)]n+1-Gly

Protein in Lactuca sativa: studied in [He 2005]
Metals and ions in Lactuca sativa: Ca2+ (enhanced activity, in the presence of Cd2+) [He 2005]; Cd2+ (enhanced activity) [He 2005]; La3+ (enhanced activity, in the presence of Cd2+) [He 2005]
Source tissue in Lactuca sativa: leaf [He 2005]; root [He 2005]
Names used in Lactuca sativa: PCS [He 2005]; phytochelatin synthase [He 2005]

Protein in Tetrahymena thermophila: PCS1 (Q4PJK2) [Amaro 2009]
Metals and ions in Tetrahymena thermophila: Cd2+ [Amaro 2009]
Expression in Tetrahymena thermophila: up-regulated (up-regulated under cadmium stress conditions) [Amaro 2009]
Molecular weight in Tetrahymena thermophila: 52400 Da (theoretical) [Amaro 2009]
Cloning in Tetrahymena thermophila: with the TOPO TA Cloning kit for sequencing [Amaro 2009]
Names used in Tetrahymena thermophila: phytochelatin synthase [Amaro 2009]; pseudo-phytochelatin synthase (biosynthetically inactive enzyme) [Amaro 2009]; TtpsiPCS (biosynthetically inactive enzyme) [Amaro 2009]

Protein in Pyrus calleryana: bean pear [Li 2015]
Natural substrates and products in Pyrus calleryana: glutathione + [Glu(-Cys)]n-Gly -> Gly + [Glu(-Cys)]n+1-Gly [Li 2015]
Function in Pyrus calleryana: physiological function (the enzyme has a major role in the detoxification of heavy metals. Escherichia coli with overexpressed phytochelatin synthase 1 has enhanced tolerance to cadmium, copper, sodium, and mercury) [Li 2015]
Expression in Pyrus calleryana: up-regulated (enzyme expression is induced after cadmium and copper treatments) [Li 2015]
Cloning in Pyrus calleryana: expressed in Escherichia coli Rosetta (DE3) cells [Li 2015]
Names used in Pyrus calleryana: glutathione gamma-glutamylcysteinyltransferase [Li 2015]; PCS1 [Li 2015]; phytochelatin synthase [Li 2015]

Protein in Saccharomyces pombe: studied in [Clemens 2006]
Substrates and products in Saccharomyces pombe: glutathione + [Glu(-Cys)]n-Gly -> Gly + [Glu(-Cys)]n+1-Gly [Clemens 2006]
Metals and ions in Saccharomyces pombe: Cd2+ [Clemens 2006]
Molecular weight in Saccharomyces pombe: 47000 Da (SDS-PAGE) [Clemens 2006]
Names used in Saccharomyces pombe: PC synthase [Clemens 2006]; PCS [Clemens 2006]; phytochelatin synthase [Clemens 2006]

Protein in Ceratophyllum demersum: PCS1 (E5GCW5) [Shukla 2012]
Substrates and products in Ceratophyllum demersum: glutathione + [Glu(-Cys)]n-Gly -> Gly + [Glu(-Cys)]n+1-Gly [Shukla 2012]
Function in Ceratophyllum demersum: physiological function (enhanced metal (Cd2+ and As5+) accumulation is due to post-translational activation of the enzyme in the presence of Cd2+ ion) [Shukla 2012]
Expression in Ceratophyllum demersum: there is no significant change in transcript accumulation of PCS1 following Cd2+ treatment [Shukla 2012]
Cloning in Ceratophyllum demersum: expressed in a Arabidopsis thaliana cad1-3 phytochelatin-deficient mutant and in Nicotiana tabacum cultivar Petit Havana [Shukla 2012]
Names used in Ceratophyllum demersum: PCS [Shukla 2012]; phytochelatin synthase [Shukla 2012]

Protein in Arabidopsis thaliana Heyn.: studied in [Beck 2003]
Natural substrates and products in Arabidopsis thaliana Heyn.: glutathione + [Glu(-Cys)]n-Gly -> Gly + [Glu(-Cys)]n+1-Gly (n = 2-11) [Beck 2003]; glutathione + [Glu(-Cys)]n-Gly -> Gly + [Glu(-Cys)]n+1-Gly (cellular functions are formation of heavy-metal binding peptides and degradation of glutathione-S-conjugates) [Beck 2003]
Substrates and products in Arabidopsis thaliana Heyn.: bimane-glutathione + [Glu(-Cys)]n-Gly -> Gly + [Glu(-Cys)]n-Glu-S-bimane-Cys-Gly [Beck 2003]; glutathione + [Glu(-Cys)]n-Gly -> Gly + [Glu(-Cys)]n+1-Gly (product: n = 2-11) [Beck 2003]; uracil-glutathione + [Glu(-Cys)]n-Gly -> Gly + [Glu(-Cys)]n-Glu-S-uracil-Cys-Gly [Beck 2003]

Protein in Athyrium yokoscense: AyPCS1 (Q948S0) [Clemens 2006]
Substrates and products in Athyrium yokoscense: glutathione + [Glu(-Cys)]n-Gly -> Gly + [Glu(-Cys)]n+1-Gly [Clemens 2006]
Metals and ions in Athyrium yokoscense: Cd2+ [Clemens 2006]
Names used in Athyrium yokoscense: PC synthase [Clemens 2006]; PCS [Clemens 2006]; phytochelatin synthase [Clemens 2006]

Protein in Phaeodactylum tricornutum: studied in [Clemens 2006]
Substrates and products in Phaeodactylum tricornutum: glutathione + [Glu(-Cys)]n-Gly -> Gly + [Glu(-Cys)]n+1-Gly [Clemens 2006]
Metals and ions in Phaeodactylum tricornutum: Cd2+ [Clemens 2006]
Names used in Phaeodactylum tricornutum: PC synthase [Clemens 2006]; PCS [Clemens 2006]; phytochelatin synthase [Clemens 2006]

Protein in Dunaliella tertiolecta: ATCC 30929 [Tsuji 2003]
Substrates and products in Dunaliella tertiolecta: glutathione + [Glu(-Cys)]n-Gly -> Gly + [Glu(-Cys)]n+1-Gly [Tsuji 2003]
Metals and ions in Dunaliella tertiolecta: Cd2+ (activation) [Tsuji 2003]; Cd2+ (best at 0.4 mM) [Tsuji 2003]; Zn2+ (best at 0.2 mM) [Tsuji 2003]

Protein in Silene vulgaris Wib.: studied in [Beck 2003]
Natural substrates and products in Silene vulgaris Wib.: glutathione + [Glu(-Cys)]n-Gly -> Gly + [Glu(-Cys)]n+1-Gly [Beck 2003]
Substrates and products in Silene vulgaris Wib.: bimane-glutathione + [Glu(-Cys)]n-Gly -> Gly + [Glu(-Cys)]n-Glu-S-bimane-Cys-Gly [Beck 2003]

Protein in Podophyllum peltatum: studied in [Grill 1989]
Natural substrates and products in Podophyllum peltatum: glutathione + [Glu(-Cys)]n-Gly -> Gly + [Glu(-Cys)]n+1-Gly (n = 2-5) [Grill 1989]
Substrates and products in Podophyllum peltatum: glutathione + [Glu(-Cys)]n-Gly -> Gly + [Glu(-Cys)]n+1-Gly (product: n = 2-5) [Grill 1989]

Protein in Caenorhabditis elegans N2: pcs-1 (G5ECE4) [Vatamaniuk 2001]
Natural substrates and products in Caenorhabditis elegans N2: glutathione + [Glu(-Cys)]n-Gly -> Gly + [Glu(-Cys)]n+1-Gly (critical for heavy metal tolerance) [Vatamaniuk 2001]

Protein in Beta vulgaris / Equisetum giganteum / Eschscholzia californica: studied in [Grill 1989]
Substrates and products in Beta vulgaris / Equisetum giganteum / Eschscholzia californica: glutathione + [Glu(-Cys)]n-Gly -> Gly + [Glu(-Cys)]n+1-Gly [Grill 1989]

Protein in Schizosaccharomyces pombe: studied in [Maier 2003]
Metals and ions in Schizosaccharomyces pombe: characterization of metal-binding site [Maier 2003]

Protein in Nostoc sp. PCC 7120: PCC7120 [Tsuji 2005]
Substrates and products in Nostoc sp. PCC 7120: glutathione + [Glu(-Cys)]n-Gly -> Gly + [Glu(-Cys)]n+1-Gly [Tsuji 2005]

Protein in Arabidopsis thaliana Col-0: PCS2 (A0A1P8AVN4) [Kim 2019]
Natural substrates and products in Arabidopsis thaliana Col-0: glutathione + [Glu(-Cys)]n-Gly -> Gly + [Glu(-Cys)]n+1-Gly [Kim 2019]

Protein in Tetrahymena thermophila SB1969: PCS1 (Q4PJK2) [Amaro 2009]

Protein in Chlamydomonas acidophila RT46: collected from water samples taken in 2010 at the CEM station of Rio Tinto (SW Spain) [Olsson 2017]

Protein in Dunaliella acidophila RT5: collected from water samples taken in 2010 at the RICHI sampling station of Rio Tinto (SW Spain) [Olsson 2017]

Protein in Oryza sativa Indica Group IR64: A0A1B2LVE0, PCS1 (Q8GZR3) [Das 2017]

References:
[Beck 2003] Beck, A.; Lendzian, K.; Oven, M.; Christmann, A.; Grill, E. Phytochelatin synthase catalyzes key step in turnover of glutathione conjugates (2003), Phytochemistry, 62, 423-431.
[Tsuji 2003] Tsuji, N.; Hirayanagi, N.; Iwabe, O.; Namba, T.; Tagawa, M.; Miyamoto, S.; Miyasaka, H.; Takagi, M.; Hirata, K.; Miyamoto, K. Regulation of phytochelatin synthesis by zinc and cadmium in marine green alga, Dunaliella tertiolecta (2003), Phytochemistry, 62, 453-459.
[Vatamaniuk 2001] Vatamaniuk, O.K.; Bucher, E.A.; Ward, J.T.; Rea, P.A. A new pathway for heavy metal detoxification in animals. Phytochelatin synthase is required for cadmium tolerance in Caenorhabditis elegans (2001), J. Biol. Chem., 276, 20817-20820.
[Grill 1989] Grill, E.; Löffler, S.; Winnacker, E.L.; Zenk, M.H. Phytochelatins, the heavy-metal-binding peptides of plants, are synthesized from glutathione by a specific gamma-glutamylcysteine dipeptidyl transpeptidase (phytochelatin synthase) (1989), Proc. Natl. Acad. Sci. USA, 86, 6838-6842.
[Maier 2003] Maier, T.; Yu, C.; Kullertz, G.; Clemens, S. Localization and functional characterization of metal-binding sites in phytochelatin synthases (2003), Planta, 218, 300-308.
[Tsuji 2005] Tsuji, N.; Nishikori, S.; Iwabe, O.; Matsumoto, S.; Shiraki, K.; Miyasaka, H.; Takagi, M.; Miyamoto, K.; Hirata, K. Comparative analysis of the two-step reaction catalyzed by prokaryotic and eukaryotic phytochelatin synthase by an ion-pair liquid chromatography assay (2005), Planta, 222, 181-191.
[Clemens 2006] Clemens, S. Evolution and function of phytochelatin synthases (2006), J. Plant Physiol., 163, 319-332.
[He 2005] He, Z.; Li, J.; Zhang, H.; Ma, M. Different effects of calcium and lanthanum on the expression of phytochelatin synthase gene and cadmium absorption in Lactuca sativa (2005), Plant Sci., 168, 309-318.
[Amaro 2009] Amaro, F.; Ruotolo, R.; Martin-Gonzalez, A.; Faccini, A.; Ottonello, S.; Gutierrez, J.C. A pseudo-phytochelatin synthase in the ciliated protozoan Tetrahymena thermophila (2009), Comp. Biochem. Physiol. C, 149, 598-604.
[Shukla 2012] Shukla, D.; Kesari, R.; Mishra, S.; Dwivedi, S.; Tripathi, R.D.; Nath, P.; Trivedi, P.K. Expression of phytochelatin synthase from aquatic macrophyte Ceratophyllum demersum L. enhances cadmium and arsenic accumulation in tobacco (2012), Plant Cell Rep., 31, 1687-1699.
[Li 2015] Li, H.; Cong, Y.; Lin, J.; Chang, Y. Enhanced tolerance and accumulation of heavy metal ions by engineered Escherichia coli expressing Pyrus calleryana phytochelatin synthase (2015), J. Basic Microbiol., 55, 398-405.
[Kim 2019] Kim, Y.O.; Kang, H.; Ahn, S.J. Overexpression of phytochelatin synthase AtPCS2 enhances salt tolerance in Arabidopsis thaliana (2019), J. Plant Physiol., 240, 153011 .
[Olsson 2017] Olsson, S.; Penacho, V.; Puente-Sanchez, F.; Diaz, S.; Gonzalez-Pastor, J.E.; Aguilera, A. Horizontal gene transfer of phytochelatin synthases from bacteria to extremophilic green algae (2017), Microb. Ecol., 73, 50-60 .
[Das 2017] Das, N.; Bhattacharya, S.; Bhattacharyya, S.; Maiti, M.K. Identification of alternatively spliced transcripts of rice phytochelatin synthase 2 gene OsPCS2 involved in mitigation of cadmium and arsenic stresses (2017), Plant Mol. Biol., 94, 167-183 .